Organism: Mus musculus

Ligands in cell-cell communication lists:
- Il12a (Interleukin-12 subunit alpha): listed by Baccin 2020, Cain 2020, CellTalkDB, ConnectomeDB2025, NicheNet v1, OmniPath ligrecextra, Skelly 2018, Yuzwa 2016; stimulation; Interleukin; secreted ligand; curators' verdict: not expressed; PMID 11086056, 11114383, 8943050, 7527811, 23331499, 7911493, 12023369
- Il23a (Interleukin-23 subunit alpha): listed by Baccin 2020, Cain 2020, CellTalkDB, ConnectomeDB2025, NicheNet v1, OmniPath ligrecextra, Skelly 2018, Yuzwa 2016; inferred from the human pair; stimulation; Interleukin; secreted ligand; curators' verdict: not expressed; PMID 27193299, 11114383, 12023369, 12671732, 18988627, 23331499
- Il12b (Interleukin-12 subunit beta): listed by Baccin 2020, Cain 2020, ConnectomeDB2025, NicheNet v1, OmniPath ligrecextra, Skelly 2018, Yuzwa 2016; inferred from the human pair; stimulation; Interleukin; secreted ligand; curators' verdict: not expressed; PMID 29287995, 7843232, 7527811, 8943050, 33606986, 38287195, 7911493, 11086056

Receptor: Il12rb1
Protein name: Interleukin-12 receptor subunit beta-1